Tmem186 (MGI:MGI:1913940)
Organism: Mus musculus
Type: Gene Ontology causal activity model

Annotated activities:
- Tmem186 has no recorded molecular function [GO_REF:0000015]
Other statements:
- Tmem186 (located in mitochondrion) [PMID 18614015]